Organism: Cutaneotrichosporon cutaneum (Yeast) (Trichosporon cutaneum)

Member: Phenol hydroxylase, UniProt P15245, EC 1.14.13.7
  phenol + NADPH + O2 + H(+) = catechol + NADP(+) + H2O [RHEA:17061] PMID:11591156, PMID:1429434, PMID:17425111, PMID:2022646, PMID:3203745, PMID:4146224, PMID:7851397, PMID:7858421
  Cofactors: FAD
  Regulation: Inhibited by excess phenol (PubMed:4146224). Heavy metals such as CuSO(4), AgNO(3), or HgCl(2) severely inhibit activity (PubMed:4146224).
  Evidence for the pathway: experimental (PMID:1429434)

Pathway: phenol degradation (aromatic compound metabolism) in Cutaneotrichosporon cutaneum (Yeast) (Trichosporon cutaneum).
